# Itgam+Itgb3
Organism: Mus musculus

Ligands in cell-cell communication lists:
1. Mmp9 (Matrix metalloproteinase-9): listed by Baccin 2020; secreted ligand; curators' verdict: correct; PMID 16609063